PHF23 (PHD finger protein 23)
Signalling relations curated in SPIKE. Organism: Homo sapiens.

Upstream: ATM regulates (effect not stated) PHF23 by phosphorylation [Matsuoka 2007, PMID 17525332]
Interacts with: LRSAM1 (Y2H) [PMID 16169070, 17145710]; H3K4-met (CHIP) [PMID 18682256, 20574448]; PRSS23 (Y2H) [PMID 16169070, 17145710]